A compound

## Properties
- Formula: C7H15O10P
- Exact mass: 290.0403
- Mol weight: 290.16

## Reactions
- ATP + this compound <=> Diphosphate + ADP-D-glycero-beta-D-manno-heptose (R05644, EC 2.7.7.70)
- D-glycero-beta-D-manno-Heptose 1,7-bisphosphate + H2O <=> this compound + Orthophosphate (R05647, EC 3.1.3.82)

## Pathways
- O-Antigen nucleotide sugar biosynthesis (map00541)
- Metabolic pathways (map01100)
- Biosynthesis of nucleotide sugars (map01250)

## Modules
- ADP-LDmanHep biosynthesis, sedoheptulose-7P => ADP-LDmanHep (M00064)

This compound is D-glycero-beta-D-manno-Heptose 1-phosphate.
KEGG compound C07838

## Cross-references
- PubChem: 10040
- ChEBI: 28137
- J-GLOBAL: J2.765.347B
